Pathway: GMP biosynthesis
Organism: Colwellia psychrerythraea (strain 34H / ATCC BAA-681) (Vibrio psychroerythus)

Class: Purine metabolism

Sub-pathway: GMP from XMP (L-Gln route)
Step 1 of 1: GMP synthase [glutamine-hydrolyzing], gene guaA (CPS_4241), UniProt Q47WD1, EC 6.3.5.2
  XMP + L-glutamine + ATP + H2O = GMP + L-glutamate + AMP + diphosphate + 2 H(+) [RHEA:11680]
  Evidence for the pathway: by sequence model
